IRS1
Organism: Homo sapiens
Identifier: P35568
Protein name: Insulin receptor substrate 1

Regulation collected from pathway and interaction resources:
- INS (Insulin) activates IRS1 [REACH, Sparser, Wang; PMID 11160134, 11684411, 12110133, 12409308, 16150913, 16516141, 17095576, 17579213, 17971302, 18443205, 18534819, 19171749, 19357636, 19369869, 19542202, 19561084, 19752148, 19808019, 19879250, 19945406, 20074531, 20150288, 20452774, 20601126, 20946888, 21518983, 21615207, 21677282, 21756814, 21850561, 22012292, 22095690, 22198320, 22266116, 22418434, 22516431, 22698915, 22728334, 22832498, 23115649, 23174405, 23431498, 23565163, 23695665, 23815272, 23891856, 23983791, 24036112, 24159000, 24763529, 25309812, 25352752, 25381390, 25383313, 25472611, 25760026, 25813876, 25978724, 26172834, 26474286, 26801556, 26866272, 26997483, 27695421, 27819676, 28505155, 28529499, 28955049, 29069585, 29311680, 29339400, 29496905, 29712510, 30092354, 30223017, 30678506, 30843740, 30863203, 31680948, 32888406, 33062046, 33271332, 33349852, 33613155, 34157350, 34684891]
- RPS6KB1 (Ribosomal protein S6 kinase beta-1) inhibits (majority of sources) or activates IRS1 [HINT, HPRD, KEGG, NCI-PID, PhosphoSite, REACH, RLIMS-P, SIGNOR, Sparser, Wang, dbPTM, iPTMnet, phosphoELM; PMID 18498745, 23045529, 12006582, 15199052, 16129690, 26666849, 34013180, 11287630, 15249583, 15306821, 15533996, 16914728, 16953237, 17709744, 18949383, 18952604, 19121779, 20074531, 20932932, 21283818, 22523661, 23006971, 23565163, 23898460, 23958494, 24068326, 24815187, 24931005, 25379019, 25472611, 25813876, 26474286, 26926384, 27826244, 27889207, 27898058, 28342808, 29496905, 29738527, 30011848, 30296358, 30606258, 32998286, 33038072, 33574765, 9312143, 15364919, 17081983, 18220336, 19369195]
- INSR (Insulin receptor) activates IRS1 [Adhesome, BioGRID, CA1, Cui2007, DIP, ELM, HINT, HPRD, IntAct, KEGG, Kinexus, LMPID, Li2012, Lit-BM-17, NetworKIN, PhosphoPoint, PhosphoSite, REACH, RLIMS-P, SIGNOR, SPIKE, SignaLink3, Sparser, Wang, dbPTM, iPTMnet, phosphoELM; PMID 10592173, 11606564, 12446583, 1385403, 16582879, 2159922, 7499194, 7935368, 8626379, 8662806, 10455177, 17167487, 7537849, 8626723, 10026153, 11781100, 15629149, 18767165, 28345670, 11416002, 11572799, 12220227, 16020478, 17570479, 7504175, 8530377, 10655627, 17575262, 19823764, 25472611, 28328746, 7651388, 15870194, 17145710, 12101187, 18988627, 23331499, 18083107, 19534553]
- TNF (Tumor necrosis factor) activates IRS1 [REACH, RLIMS-P, Sparser, Wang; PMID 11080610, 11160134, 11684411, 12110133, 12409308, 12714600, 18187553, 19121314, 19808894, 21478880, 21850156, 22012292, 22266116, 22328823, 22823902, 22869320, 23437347, 23592917, 24966659, 25352752, 25355439, 25620235, 25623542, 25645159, 25874611, 25888955, 26666849, 27448716, 28353649, 28542588, 29339083, 29425748, 29845385, 30381640, 34069933]
- IGF1R (Insulin-like growth factor 1 receptor) activates IRS1 [ACSN, CA1, Cui2007, HINT, HPRD, HPRD-phos, KEGG, LMPID, Li2012, Lit-BM-17, NetworKIN, PhosphoPoint, PhosphoSite, REACH, RLIMS-P, SIGNOR, SignaLink3, Sparser, Wang, iPTMnet, phosphoELM; PMID 10826997, 12175651, 12444011, 12767520, 16931767, 19030972, 21540285, 8776723, 10026153, 11694888, 12220227, 15629149, 7541045, 7559507, 8530377, 8662806, 8895367, 11259577, 11572799, 17570479, 7504175, 7537849, 10082579, 17827393, 20670944, 25886138, 27856640, 15829723, 21798082, 11557037, 18988627, 21071413, 23331499]
- MTOR (Serine/threonine-protein kinase mTOR) inhibits IRS1 [BioGRID, HINT, HPRD, InnateDB, KEGG, Kinexus, PhosphoSite, REACH, RLIMS-P, SIGNOR, Sparser, iPTMnet; PMID 11287630, 15952059, 16354680, 30240640, 14769130, 12730242, 15565817, 17698034, 17875428, 18949383, 19561084, 20863384, 21282364, 22570710, 22966072, 23172960, 23816396, 24576065, 25973388, 26956053, 28923280, 29321774, 29496905, 33467535, 9335553]
- MAPK8 (Mitogen-activated protein kinase 8) inhibits (majority of sources) or activates IRS1 [Adhesome, BEL-Large-Corpus, ELM, HINT, HPRD, HPRD-phos, KEGG, Kinexus, Lit-BM-17, PhosphoNetworks, PhosphoPoint, PhosphoSite, REACH, RLIMS-P, SIGNOR, SPIKE, Sparser, iPTMnet, phosphoELM; PMID 10592173, 10722755, 11606564, 16055440, 26538579, 12351658, 12417588, 15199052, 15613682, 12409308, 12510059, 14579029, 15001544, 15212693, 18036196, 18728222, 23929732, 25623542, 26882989, 28939056, 29207597, 15314024]
- MAPK1 (Mitogen-activated protein kinase 1) inhibits IRS1 [Adhesome, HPRD, HPRD-phos, Kinexus, PhosphoPoint, PhosphoSite, RLIMS-P, SIGNOR, iPTMnet, phosphoELM; PMID 16131083, 19651622, 14769130, 15001544, 15576463, 15613682, 16099428, 16123357, 17081983, 8626671, 16020478, 16914728, 17360977, 18949383, 20594869, 21850561, 27014871, 30401435, 12510059, 17242212, 22289259]
- IKBKB (Inhibitor of nuclear factor kappa-B kinase subunit beta) inhibits IRS1 [HPRD, HPRD-phos, InnateDB, KEGG, Kinexus, PhosphoPoint, PhosphoSite, REACH, SIGNOR, Sparser, Wang, iPTMnet, phosphoELM; PMID 10722755, 11606564, 12351658, 18077418, 19651622, 14583092, 15199052, 15613682, 16099428, 16129690, 18443205, 19569009, 20953398, 23050932, 24337154, 25472611, 25760026, 29767231]
- GRB2 (Growth factor receptor-bound protein 2) activates IRS1 [Adhesome, DIP, ELM, HINT, HPRD, LMPID, NetPath, SPIKE, Wang; PMID 10592173, 11259577, 12173038, 12679424, 7486683, 8114695, 8196603, 8265614, 8491186, 8536716, 21706016, 8388384, 7488107, 8810325, 10358772, 11788580, 7862167]
- PRKCD (Protein kinase C delta type) inhibits (majority of sources) or activates IRS1 [BEL-Large-Corpus, BioGRID, HPRD, KEGG, Kinexus, PhosphoNetworks, PhosphoPoint, PhosphoSite, REACH, RLIMS-P, SIGNOR, Sparser, Wang, iPTMnet, phosphoELM; PMID 15516986, 12031982, 15364919, 12351658, 14583092, 15199052, 16099428, 16129690, 16131083, 17081983, 15069075, 15143153, 15212693, 16611834, 16970908, 23328071]
- MET (Hepatocyte growth factor receptor) acts on IRS1 [PhosphoSite; PMID 11416002, 12525499, 14556646, 15001544, 15044323, 17242212, 17517892, 20101208, 20135346, 22081023, 33991522, 34265306, 34551282, 7935386]
- PRKCQ (Protein kinase C theta type) inhibits (majority of sources) or activates IRS1 [HPRD, HPRD-phos, Kinexus, PhosphoNetworks, PhosphoPoint, PhosphoSite, REACH, SIGNOR, Sparser, Wang, iPTMnet, phosphoELM; PMID 15364919, 17081983, 17709744, 26956053, 18974244, 21498783, 22046423, 22360800, 22385956, 23352416, 25334061, 25381390, 26052434, 26153463]
- IGF1 (Insulin-like growth factor 1) inhibits IRS1 [REACH, RLIMS-P, SPIKE, Sparser, Wang; PMID 11160134, 15589136, 15952059, 19762915, 22362362, 22941977, 25886138, 26474286, 26956053, 28545881, 18762365]
- JAK1 (Tyrosine-protein kinase JAK1) activates IRS1 [BioGRID, HINT, HPRD, HPRD-phos, InnateDB, NetPath, PhosphoPoint, PhosphoSite, SIGNOR, SPIKE, Wang, iPTMnet, phosphoELM; PMID 7499365, 11162588, 9233603, 9492017, 12220227, 15001544, 15592455, 9305869, 11591769, 7544789, 8756628]
- PIK3CA (Phosphatidylinositol 4,5-bisphosphate 3-kinase catalytic subunit alpha isoform) activates IRS1 [Adhesome, Cui2007, HINT, IntAct, SPIKE; PMID 10592173, 11313948, 1380456, 1381348, 16150444, 16354680, 23643389, 9374521, 9624169, 34591612, 34591642]
- PTPN11 (Tyrosine-protein phosphatase non-receptor type 11) inhibits IRS1 [Adhesome, BioGRID, DEPOD, HINT, HPRD, Lit-BM-17, NetPath, SIGNOR, SPIKE, Wang; PMID 10660596, 11781100, 7513703, 7935386, 8505282, 9303488, 9756938, 9535915, 7515062, 36114179, 11788580]
- MAPK3 (Mitogen-activated protein kinase 3) inhibits IRS1 [BEL-Large-Corpus, HPRD, Kinexus, PhosphoNetworks, PhosphoSite, SIGNOR, iPTMnet, phosphoELM; PMID 14769130, 15001544, 15613682, 16131083, 8626671, 9335553, 12510059, 15212693]
- PRKCZ (Protein kinase C zeta type) inhibits (majority of sources) or activates IRS1 [BEL-Large-Corpus, HPRD, KEGG, Kinexus, PhosphoNetworks, PhosphoPoint, PhosphoSite, SIGNOR, Wang, iPTMnet, phosphoELM; PMID 11063744, 14583092, 15516986, 16129678, 16611834, 15069075, 15212693, 17360977]
- PTPN1 (Tyrosine-protein phosphatase non-receptor type 1) activates (majority of sources) or inhibits IRS1 [Adhesome, BioGRID, DEPOD, DOMINO, HINT, HPRD, KEGG, SIGNOR, SPIKE, SignaLink3, Wang; PMID 10592173, 10660596, 10751417, 11579209, 18988627, 21071413, 23331499]
- PTPRF (Receptor-type tyrosine-protein phosphatase F) activates (majority of sources) or inhibits IRS1 [Adhesome, HPRD, KEGG, REACH, SignaLink3, Wang; PMID 10592173, 10660596, 8732688, 15588985, 22899729, 18988627, 23331499]
- SIK2 (Serine/threonine-protein kinase SIK2) inhibits (majority of sources) or activates IRS1 [HPRD, HPRD-phos, Kinexus, PhosphoPoint, PhosphoSite, REACH, RLIMS-P, SIGNOR, Sparser, Wang, dbPTM, iPTMnet, phosphoELM; PMID 12624099, 12006586, 15134808, 22207502, 22869320, 22970990, 24841198]
- PRKCA (Protein kinase C alpha type) inhibits (majority of sources) or activates IRS1 [Adhesome, CA1, Cui2007, KEGG, Kinexus, NetworKIN, REACH, SIGNOR, Wang, iPTMnet; PMID 15069075, 15364919, 16574739, 15516986, 17570479, 22869320]
- CRP (C-reactive protein) activates IRS1 [REACH, Sparser, Wang; PMID 17095576, 17279354, 19369869, 20691575, 23841752]
- IL4R (Interleukin-4 receptor subunit alpha) activates IRS1 [ELM, HINT, HPRD, LMPID, NetPath, SIGNOR, SPIKE, Wang; PMID 8599766, 9697832, 7537849, 8124718, 12704343]
- JAK2 (Tyrosine-protein kinase JAK2) activates IRS1 [BioGRID, HINT, HPRD, KEGG, NetPath, PhosphoPoint, REACH, Sparser, Wang; PMID 11208867, 12960006, 9492017, 15316008, 16611834]
- MAPK9 (Mitogen-activated protein kinase 9) inhibits IRS1 [HPRD, PhosphoPoint, RLIMS-P, SIGNOR, Sparser, Wang, iPTMnet; PMID 12417588, 11160134, 14579029, 23050932, 9335553]
- TRIM72 (Tripartite motif-containing protein 72) inhibits IRS1 [HINT, SIGNOR; PMID 27810898, 29884820, 32055715, 36337049, 23965929]
- EIF2AK2 (Interferon-induced, double-stranded RNA-activated protein kinase) inhibits IRS1 [KEGG, REACH, RLIMS-P, SIGNOR, Sparser; PMID 20144759, 20685959, 28779021, 30071259]
- FYN (Tyrosine-protein kinase Fyn) acts on IRS1 [Adhesome, HPRD, Kinexus, NetPath, NetworKIN, PhosphoPoint, iPTMnet; PMID 8631859, 11259577, 17570479, 19888448]
- RPS6KA1 (Ribosomal protein S6 kinase alpha-1) inhibits IRS1 [HPRD, PhosphoSite, SIGNOR, phosphoELM; PMID 15364919, 17081983, 17709744, 21798082]
- EGFR (Epidermal growth factor receptor) acts on IRS1 [DOMINO, PhosphoPoint, REACH, SPIKE, Sparser; PMID 16273093, 19879250, 20670944]
- FBXW8 (F-box/WD repeat-containing protein 8) inhibits IRS1 [HINT, SIGNOR; PMID 18498745, 23045529, 23142081]
- GSK3B (Glycogen synthase kinase-3 beta) inhibits IRS1 [NetworKIN, SIGNOR, Sparser; PMID 17570479, 28034760, 20466847]
- JAK3 (Tyrosine-protein kinase JAK3) activates IRS1 [HPRD, InnateDB, NetPath, PhosphoPoint, SPIKE, Wang; PMID 7499365, 9233603, 7544789]
- ROCK2 (Rho-associated protein kinase 2) acts on IRS1 [iPTMnet, phosphoELM; PMID 11287630, 15994203, 16098829]
- SOCS1 (Suppressor of cytokine signaling 1) inhibits IRS1 [BioGRID, HINT, HPRD, Wang; PMID 17276034, 11208867, 12228220]
- SOCS3 (Suppressor of cytokine signaling 3) inhibits IRS1 [HPRD, KEGG, REACH, SIGNOR, Wang; PMID 12228220, 25888955, 23115649]
- YWHAH (14-3-3 protein eta) inhibits IRS1 [CA1, Cui2007, HINT, Wang; PMID 9312143, 33961781, 36931259]
- ABL1 (Tyrosine-protein kinase ABL1) activates IRS1 [SPIKE; PMID 12560071, 20841568]
- AKT1 (RAC-alpha serine/threonine-protein kinase) activates IRS1 [Adhesome, BioGRID, HPRD, NetworKIN, PhosphoPoint, PhosphoSite, Wang, iPTMnet, phosphoELM; PMID 10497255, 17570479]
- ALK (ALK tyrosine kinase receptor) acts on IRS1 [HPRD, PhosphoPoint, SPIKE; PMID 9174053, 17145710]
- APP (Amyloid-beta precursor protein) acts on IRS1 [InnateDB, Sparser; PMID 21832049, 31237881]
- CHUK (Inhibitor of nuclear factor kappa-B kinase subunit alpha) inhibits IRS1 [HPRD, InnateDB, KEGG, PhosphoPoint, PhosphoSite, REACH, Wang, phosphoELM; PMID 12351658, 27027448]
- CSNK2A1 (Casein kinase II subunit alpha) acts on IRS1 [HPRD, Kinexus, PhosphoPoint, PhosphoSite, SIGNOR, iPTMnet, phosphoELM; PMID 8349691, 15849359]
- CSNK2A2 (Casein kinase II subunit alpha') acts on IRS1 [HPRD, PhosphoPoint, PhosphoSite, phosphoELM; PMID 15849359, 8349691]
- CSNK2B (Casein kinase II subunit beta) acts on IRS1 [HPRD, PhosphoSite, SIGNOR, iPTMnet, phosphoELM; PMID 8349691, 15849359]
- LTK (Leukocyte tyrosine kinase receptor) activates IRS1 [SIGNOR, SignaLink3; PMID 9223670, 23331499]
- PHIP (PH-interacting protein) activates IRS1 [HPRD, SIGNOR; PMID 11018022, 12242307]
- PIN1 (Peptidyl-prolyl cis-trans isomerase NIMA-interacting 1) activates IRS1 [LMPID, SIGNOR; PMID 21454638, 23720771]
- PLK1 (Serine/threonine-protein kinase PLK1) inhibits IRS1 [HPRD, Kinexus, PhosphoSite, SIGNOR, iPTMnet, phosphoELM; PMID 15849359, 8349691]
- PRKAA2 (5'-AMP-activated protein kinase catalytic subunit alpha-2) acts on IRS1 [REACH, dbPTM; PMID 22396207, 12624099]
- PRKACA (cAMP-dependent protein kinase catalytic subunit alpha) inhibits IRS1 [KEGG, Kinexus, SIGNOR, iPTMnet; PMID 12624099, 17360977]
- PRKCG (Protein kinase C gamma type) acts on IRS1 [HPRD, PhosphoPoint, PhosphoSite, iPTMnet, phosphoELM; PMID 15364919, 17081983]
- PTEN (Phosphatidylinositol 3,4,5-trisphosphate 3-phosphatase and dual-specificity protein phosphatase PTEN) inhibits IRS1 [REACH, SIGNOR; PMID 25645159, 27432476]
- PTK2 (Focal adhesion kinase 1) acts on IRS1 [Adhesome, CA1, Cui2007, HPRD, Lit-BM-17, PhosphoPoint, Wang; PMID 10082579, 9822703]
- ROCK1 (Rho-associated protein kinase 1) acts on IRS1 [Adhesome, HPRD, PhosphoPoint, Sparser; PMID 11739394, 29496905]
- RPTOR (Regulatory-associated protein of mTOR) activates IRS1 [HPRD, REACH, Wang; PMID 16354680, 32230718]
- SIK1 (Serine/threonine-protein kinase SIK1) acts on IRS1 [HPRD, PhosphoPoint, PhosphoSite, phosphoELM; PMID 12006586, 12624099]
- ATR (Serine/threonine-protein kinase ATR) acts on IRS1 [HPRD, PhosphoSite, iPTMnet, phosphoELM; PMID 9312143]
- BCR (Breakpoint cluster region protein) acts on IRS1 [HPRD, PhosphoPoint; PMID 12560071]
- CSF1R (Macrophage colony-stimulating factor 1 receptor) activates IRS1 [KEGG, NetworKIN; PMID 17570479]
- CSK (Tyrosine-protein kinase CSK) activates IRS1 [Adhesome, Wang; PMID 8756634]
- CSNK1A1 (Casein kinase I isoform alpha) acts on IRS1 [Kinexus; PMID 15592455]
- CUL7+RBX1+SKP1 complex inhibits IRS1 [SIGNOR; PMID 23142081]
- DYRK1A (Dual specificity tyrosine-phosphorylation-regulated kinase 1A) activates IRS1 [SIGNOR, Sparser; PMID 31723029]
- ERBB2 (Receptor tyrosine-protein kinase erbB-2) acts on IRS1 [DOMINO, PhosphoPoint, SPIKE; PMID 16273093]
- FER (Tyrosine-protein kinase Fer) acts on IRS1 [HPRD, PhosphoPoint; PMID 11006284]
- FES (Tyrosine-protein kinase Fes/Fps) activates IRS1 [HPRD, PhosphoPoint, SPIKE, Wang; PMID 10856136]
- GHR (Growth hormone receptor) activates IRS1 [Cui2007, HPRD, Wang; PMID 7782332]
- GNB2 (Guanine nucleotide-binding protein G(I)/G(S)/G(T) subunit beta-2) activates IRS1 [CA1; PMID 7619809]
- IKBKE (Inhibitor of nuclear factor kappa-B kinase subunit epsilon) acts on IRS1 [HPRD, PhosphoSite, REACH, phosphoELM; PMID 24812431]
- IKBKG (NF-kappa-B essential modulator) inhibits IRS1 [REACH, Wang; PMID 16754954]
- MAP2K1 (Dual specificity mitogen-activated protein kinase kinase 1) inhibits IRS1 [SIGNOR, iPTMnet; PMID 11160134]
- MAP2K7 (Dual specificity mitogen-activated protein kinase kinase 7) inhibits IRS1 [SIGNOR, iPTMnet; PMID 17360977]
- NTRK1 (High affinity nerve growth factor receptor) activates IRS1 [CA1, Cui2007, HPRD, KEGG, PhosphoPoint, Wang; PMID 11147812]
- NTRK2 (BDNF/NT-3 growth factors receptor) activates IRS1 [CA1, Cui2007, KEGG, Wang; PMID 9374521]
- PDPK1 (3-phosphoinositide-dependent protein kinase 1) acts on IRS1 [Adhesome, HPRD, PhosphoPoint, REACH; PMID 15802620]
- PIM1 (Serine/threonine-protein kinase pim-1) acts on IRS1 [PhosphoSite, REACH, Sparser; PMID 26956053]
- PIM3 (Serine/threonine-protein kinase pim-3) acts on IRS1 [PhosphoSite, REACH; PMID 32576196]
- PIN4 (Peptidyl-prolyl cis-trans isomerase NIMA-interacting 4) activates IRS1 [SIGNOR; PMID 23720771]
- PRKAB1 (5'-AMP-activated protein kinase subunit beta-1) activates IRS1 [Wang, dbPTM; PMID 12624099]
- PRKCE (Protein kinase C epsilon type) activates IRS1 [REACH, Wang; PMID 22046423]
- PTPN13 (Tyrosine-protein phosphatase non-receptor type 13) inhibits IRS1 [DEPOD, SIGNOR, Wang; PMID 17638892]
- SOCS7 (Suppressor of cytokine signaling 7) inhibits IRS1 [InnateDB, KEGG; PMID 16127460]
- TBK1 (Serine/threonine-protein kinase TBK1) acts on IRS1 [HPRD, PhosphoSite, REACH, phosphoELM; PMID 24812431]
- TYK2 (Non-receptor tyrosine-protein kinase TYK2) acts on IRS1 [HPRD, PhosphoPoint; PMID 8550573]
- Signalling regulators without a cited paper, each inhibits IRS1: AKT1S1, MAPK10, PTPN6 [Wang]; ARRB1 [Cui2007, Wang]; EIF2AK1, KL, OGT, SOCS4 [KEGG]; PRKCB [KEGG, PhosphoSite, iPTMnet, phosphoELM]
- Signalling regulators without a cited paper, each activates IRS1: FN1, GH1, IL2, IL2RA, IL2RB, IL2RG, ITGAV, ITGB3, MLST8, PRKD1, PRL [Wang]; NTRK3 [KEGG]
- Signalling regulators without a cited paper, each acts on IRS1: PIM2, PRKAA1 [PhosphoSite]; RET [Li2012, Wang]
- AR (Androgen receptor) induces transcription of IRS1 [ExTRI, HTRIdb; PMID 18521741, 20610535]
- CTNNB1 (Catenin beta-1) induces transcription of IRS1 [TFactS; PMID 12782598, 15592430]
- FOXP3 (Forkhead box protein P3) regulates transcription of IRS1 [HTRIdb; PMID 20554955]
- PGR (Progesterone receptor) induces transcription of IRS1 [ExTRI, NTNU.Curated; PMID 14534541]
- Transcription factors without a cited paper, each regulates transcription of IRS1: CEBPA [PAZAR, RegNetwork, TRED, DoRothEA confidence A]
- hsa-miR-126 targets the mRNA of IRS1 [miRTarBase, miRecords; PMID 18834857, 21464990, 23603512, 23893300, 26617742, 26893711, 27119351, 34031263]
- hsa-miR-145 targets the mRNA of IRS1 [miRTarBase, miRecords; PMID 17827156, 19391107, 22431718, 23201159, 23714355, 24690171, 25477374]
- hsa-miR-105 targets the mRNA of IRS1 [miRTarBase; PMID 25280563]
- hsa-miR-1225-5p targets the mRNA of IRS1 [miRTarBase; PMID 26684358]
- hsa-miR-128a targets the mRNA of IRS1 [miRTarBase; PMID 32223896]
- hsa-miR-148a targets the mRNA of IRS1 [miRTarBase; PMID 22935141]
- hsa-miR-150-3p targets the mRNA of IRS1 [miRTarBase; PMID 33723215]
- hsa-miR-152-3p targets the mRNA of IRS1 [miRTarBase; PMID 22935141]
- hsa-miR-203a-3p targets the mRNA of IRS1 [miRTarBase; PMID 33109107]
- hsa-miR-223-3p targets the mRNA of IRS1 [miRecords; PMID 19502786]
- hsa-miR-7-5p targets the mRNA of IRS1 [miRTarBase, miRecords; PMID 18483236]
- hsa-miR-96 targets the mRNA of IRS1 [miRecords; PMID 19502786]
- Small molecules without a cited paper, each acts on IRS1: 3385, 41867 [CancerDrugsDB]
- Phosphorylation at Ser24 by PRKCA [KEA, REACH, SIGNOR; PMID 17570479, 16574739, 22869320]; PLK1 [HPRD, KEA, PhosphoSite, SIGNOR, phosphoELM; PMID 15849359, 8349691]; CSNK2B [HPRD, KEA, PhosphoSite, SIGNOR, phosphoELM; PMID 15849359, 8349691]; CSNK2A1 [HPRD, KEA, PhosphoSite, SIGNOR, phosphoELM; PMID 15849359, 8349691]; CSNK2A2 [HPRD, KEA, PhosphoSite, phosphoELM; PMID 15849359, 8349691]
- Phosphorylation at Tyr46 by CSNK1A1 [KEA; PMID 15592455]
- Phosphorylation at Thr88 by CSNK2B [HPRD, KEA, SIGNOR; PMID 8349691]; CSNK2A1 [SIGNOR; PMID 8349691]
- Phosphorylation at Ser99 by CSNK2B [HPRD, KEA, SIGNOR; PMID 8349691]; CSNK2A1 [KEA, SIGNOR; PMID 8349691]
- Phosphorylation at Ser268 by IKBKB [HPRD, KEA, PhosphoSite, SIGNOR, phosphoELM; PMID 12351658]; CHUK [HPRD, PhosphoSite, phosphoELM]; IKBKE [HPRD, PhosphoSite, phosphoELM]; TBK1 [HPRD, PhosphoSite, phosphoELM]
- Phosphorylation at Ser270 by IKBKB [HPRD, KEA, PhosphoSite, SIGNOR, phosphoELM; PMID 12351658, 18077418, 19651622]; RPS6KB1 [HPRD, NCI-PID, PhosphoSite, SIGNOR, dbPTM, phosphoELM; PMID 18952604, 9312143]; ATR [HPRD, PhosphoSite, phosphoELM]; CHUK [HPRD, PhosphoSite, phosphoELM]; IKBKE [HPRD, PhosphoSite, phosphoELM]; TBK1 [HPRD, PhosphoSite, phosphoELM]
- Phosphorylation at Ser272 by IKBKB [HPRD, KEA, SIGNOR, phosphoELM; PMID 12351658]; CHUK [HPRD, phosphoELM]; IKBKE [HPRD, phosphoELM]; TBK1 [HPRD, phosphoELM]
- Phosphorylation at Ser274 by IKBKB [HPRD, KEA, PhosphoSite, SIGNOR, phosphoELM; PMID 12351658]; CHUK [HPRD, PhosphoSite, phosphoELM]; IKBKE [HPRD, PhosphoSite, phosphoELM]; TBK1 [HPRD, PhosphoSite, phosphoELM]
- Dephosphorylation at Ser307 by PTEN [SIGNOR; PMID 25645159]
- Phosphorylation at Ser307 by RPS6KB1 [HPRD, NCI-PID, PhosphoSite, REACH, RLIMS-P, SIGNOR, Sparser, dbPTM, phosphoELM; PMID 11287630, 15249583, 15306821, 15533996, 17709744, 18949383, 18952604, 20074531, 20932932, 21283818, 22523661, 23565163, 23898460, 23958494, 24068326, 25813876, 26926384, 27826244, 27898058, 28342808, 29738527, 30011848, 33574765]; IKBKB [HPRD, KEA, PhosphoSite, REACH, SIGNOR, Sparser, phosphoELM; PMID 12351658, 14583092, 15199052, 16099428, 16129690, 19569009, 20953398, 23050932, 25472611, 25760026, 29767231]; MTOR [REACH, SIGNOR, Sparser; PMID 11287630, 12730242, 15565817, 17875428, 18949383, 21282364, 25973388, 28923280, 29321774, 9335553]; MAPK8 [REACH, RLIMS-P, SIGNOR, Sparser; PMID 11606564, 12409308, 12510059, 14579029, 18036196, 23929732, 25623542, 26882989, 28939056, 29207597]; PRKCD [BEL-Large-Corpus, HPRD, KEA, PhosphoSite, Sparser, phosphoELM; PMID 12351658, 14583092, 15199052, 16099428, 16129690, 15212693, 23328071]; MAPK9 [RLIMS-P, SIGNOR, Sparser; PMID 11160134, 14579029, 23050932]; PRKCZ [PhosphoNetworks, SIGNOR; PMID 15069075]; MAP2K1 [SIGNOR; PMID 11160134]; IKBKE [HPRD, PhosphoSite, REACH, phosphoELM; PMID 24812431]; TBK1 [HPRD, PhosphoSite, REACH, phosphoELM; PMID 24812431]; CHUK [HPRD, PhosphoSite, phosphoELM]
- Phosphorylation at Ser312 by MAPK8 [BEL-Large-Corpus, HPRD, KEA, PhosphoNetworks, PhosphoSite, SIGNOR, phosphoELM; PMID 10722755, 11606564, 12351658, 15199052, 15613682, 12510059, 15212693, 18728222]; IKBKB [HPRD, KEA, PhosphoSite, REACH, SIGNOR, Sparser, phosphoELM; PMID 10722755, 11606564, 12351658, 15199052, 15613682, 18443205, 24337154]; RPS6KB1 [PhosphoSite, REACH, Sparser; PMID 16953237, 19121779, 23006971, 24931005, 27889207]; MAPK1 [KEA, RLIMS-P, SIGNOR; PMID 15613682, 17242212, 22289259]; EIF2AK2 [REACH, RLIMS-P, SIGNOR, Sparser; PMID 20685959, 28779021, 30071259]; MTOR [REACH, SIGNOR, Sparser; PMID 11287630, 20863384]; MAPK3 [KEA, PhosphoNetworks; PMID 15613682]; DYRK1A [SIGNOR, Sparser; PMID 31723029]; MAP2K7 [SIGNOR; PMID 17360977]; CHUK [HPRD, PhosphoSite, phosphoELM]; IKBKE [HPRD, PhosphoSite, phosphoELM]; TBK1 [HPRD, PhosphoSite, phosphoELM]
- Phosphorylation at Ser315 by MAPK8 [SIGNOR; PMID 12510059, 14579029]; MTOR [SIGNOR; PMID 11287630]; MAPK9 [SIGNOR; PMID 9335553]
- Phosphorylation at Ser323 by PRKCZ [BEL-Large-Corpus, KEA, PhosphoNetworks, PhosphoSite, SIGNOR, phosphoELM; PMID 14583092, 15516986, 16129678, 15069075, 15212693]; PRKCD [KEA, PhosphoSite, SIGNOR, phosphoELM; PMID 15516986, 15069075, 16611834]; PRKCA [KEA; PMID 15516986]; PRKCB [PhosphoSite, phosphoELM]
- Phosphorylation at Ser330 by CSNK2B [HPRD, KEA, PhosphoSite, SIGNOR; PMID 8349691]; CSNK2A1 [SIGNOR; PMID 8349691]
- Phosphorylation at Ser341 by IKBKB [HPRD, KEA, PhosphoSite, SIGNOR, phosphoELM; PMID 12351658]; CHUK [HPRD, PhosphoSite, phosphoELM]; IKBKE [HPRD, PhosphoSite, phosphoELM]; TBK1 [HPRD, PhosphoSite, phosphoELM]
- Phosphorylation at Ser345 by IKBKB [HPRD, KEA, PhosphoSite, SIGNOR, phosphoELM; PMID 12351658]; CHUK [HPRD, PhosphoSite, phosphoELM]; IKBKE [HPRD, PhosphoSite, phosphoELM]; TBK1 [HPRD, PhosphoSite, phosphoELM]
- Phosphorylation at Ser441 by PRKCD [PhosphoNetworks, PhosphoSite]; PRKCZ [PhosphoNetworks, PhosphoSite]; PRKCB [PhosphoSite]
- Phosphorylation at Tyr465 by INSR [KEA, SIGNOR; PMID 7504175, 7651388]; IGF1R [SIGNOR; PMID 17827393]
- Phosphorylation at Thr502 by CSNK2B [SIGNOR; PMID 8349691]; CSNK2A1 [HPRD, KEA, SIGNOR; PMID 8349691]
- Phosphorylation at Ser527 by RPS6KB1 [HPRD, PhosphoSite, SIGNOR, phosphoELM; PMID 16914728, 18498745]; IKBKB [HPRD, KEA, PhosphoSite, SIGNOR, phosphoELM; PMID 12351658, 19651622]; CHUK [HPRD, PhosphoSite, phosphoELM]; IKBKE [HPRD, PhosphoSite, phosphoELM]; TBK1 [HPRD, PhosphoSite, phosphoELM]
- Phosphorylation at Ser531 by IKBKB [HPRD, KEA, PhosphoSite, SIGNOR, phosphoELM; PMID 12351658, 19651622]; CHUK [HPRD, PhosphoSite, phosphoELM]; IKBKE [HPRD, PhosphoSite, phosphoELM]; TBK1 [HPRD, PhosphoSite, phosphoELM]
- Phosphorylation at Ser574 by PRKCD [BEL-Large-Corpus, HPRD, KEA, PhosphoNetworks, PhosphoSite, RLIMS-P, phosphoELM; PMID 14583092, 15516986, 16131083, 15212693]
- Phosphorylation at Tyr612 by INSR [KEA, Li2012, SIGNOR, dbPTM; PMID 11416002, 7651388, 18083107]; IGF1R [REACH, RLIMS-P, SIGNOR, Sparser; PMID 17827393, 20670944, 25886138]; JAK1 [HPRD, KEA, PhosphoSite, phosphoELM; PMID 11162588, 12220227, 15001544]; MAPK9 [SIGNOR; PMID 14579029]; MET [PhosphoSite]
- Phosphorylation at Ser616 by MAPK3 [BEL-Large-Corpus, HPRD, KEA, PhosphoNetworks, PhosphoSite, SIGNOR, phosphoELM; PMID 14769130, 15001544, 16131083, 8626671, 15212693]; MAPK1 [HPRD, KEA, PhosphoSite, SIGNOR, phosphoELM; PMID 14769130, 15001544, 16131083, 8626671]; MTOR [REACH, SIGNOR; PMID 11287630, 22570710]; MAPK8 [BEL-Large-Corpus, PhosphoNetworks, SIGNOR; PMID 12510059, 15001544]; PRKCD [SIGNOR; PMID 15143153]; DYRK1A [SIGNOR, Sparser; PMID 31723029]; RPS6KB1 [PhosphoSite]
- Phosphorylation at Ser629 by AKT1 [HPRD, PhosphoSite, phosphoELM]
- Phosphorylation at Tyr632 by INSR [Li2012, SIGNOR, dbPTM; PMID 11416002, 7651388, 18083107, 19534553]; JAK1 [HPRD, KEA, PhosphoSite, phosphoELM; PMID 11162588, 15001544]; IGF1R [PhosphoSite, SIGNOR; PMID 17827393]; MAPK9 [SIGNOR; PMID 14579029]
- Phosphorylation at Ser636 by RPS6KB1 [HPRD, NCI-PID, PhosphoSite, REACH, SIGNOR, Sparser, phosphoELM; PMID 11287630, 15249583, 15306821, 17709744, 18952604, 23006971, 24815187, 24931005, 25472611, 25813876, 30011848, 33574765]; MTOR [KEA, PhosphoSite, REACH, RLIMS-P, SIGNOR, Sparser; PMID 14769130, 11287630, 18949383, 19561084, 22966072, 23172960, 23816396, 24576065, 29496905, 33467535]; MAPK1 [HPRD, KEA, PhosphoSite, SIGNOR, phosphoELM; PMID 16131083, 19651622, 14769130, 15576463, 16099428, 16123357, 17081983, 8626671, 12510059]; MAPK3 [PhosphoNetworks, SIGNOR; PMID 12510059]; MAPK8 [PhosphoNetworks, SIGNOR; PMID 12510059]
- Phosphorylation at Ser639 by RPS6KB1 [PhosphoSite, REACH, SIGNOR; PMID 15306821, 18498745, 18949383, 23006971, 24815187, 24931005, 30011848, 33574765]; MTOR [KEA, PhosphoSite, REACH, RLIMS-P, SIGNOR; PMID 14769130, 11287630, 17698034, 19561084, 24576065, 33467535]; MAPK1 [PhosphoSite, phosphoELM]
- Phosphorylation at Tyr662 by JAK1 [HPRD, KEA, PhosphoSite, phosphoELM; PMID 11162588, 15592455]; IGF1R [KEA, PhosphoSite; PMID 17570479]
- Phosphorylation at Tyr732 by JAK1 [HPRD, KEA, PhosphoSite; PMID 11162588]; IGF1R [PhosphoSite]
- Phosphorylation at Ser794 by PRKAB1 [HPRD, KEA, PhosphoSite, REACH, RLIMS-P, SIGNOR, Sparser, dbPTM, phosphoELM; PMID 12624099, 12006586, 15134808, 22207502, 22869320, 22970990, 24841198]; SIK2 [HPRD, KEA, PhosphoSite, REACH, RLIMS-P, SIGNOR, Sparser, dbPTM, phosphoELM; PMID 12624099, 12006586, 15134808, 22207502, 22869320, 22970990, 24841198]; PRKAA2 [HPRD, KEA, PhosphoSite, REACH, RLIMS-P, SIGNOR, Sparser, dbPTM, phosphoELM; PMID 12624099, 12006586, 15134808, 22207502, 22869320, 22970990, 24841198]; SIK1 [HPRD, KEA, PhosphoSite, phosphoELM; PMID 12006586, 12624099]; PRKACA [KEA; PMID 12624099]; PRKAA1 [PhosphoSite]
- Phosphorylation at Thr811 by CSNK2B [HPRD, KEA, SIGNOR; PMID 8349691]; CSNK2A1 [SIGNOR; PMID 8349691]
- Dephosphorylation at Tyr896 by PTPN11 [SIGNOR; PMID 10660596, 7515062]
- Phosphorylation at Tyr896 by IGF1R [HPRD, KEA, PhosphoSite, RLIMS-P, SIGNOR, phosphoELM; PMID 8530377, 11259577, 12220227, 17827393, 25886138]; INSR [Li2012, PhosphoSite, REACH, SIGNOR, Sparser; PMID 12220227, 25472611, 28328746, 7651388]; PTPN11 [SIGNOR; PMID 10660596, 7515062]; FYN [KEA; PMID 11259577]; MET [PhosphoSite]
- Phosphorylation at Tyr941 by INSR [Li2012, RLIMS-P, SIGNOR; PMID 10655627, 7651388]; IGF1R [PhosphoSite, SIGNOR; PMID 17827393]
- Phosphorylation at Tyr989 by INSR [Li2012, PhosphoSite, SIGNOR; PMID 7651388]; IGF1R [PhosphoSite, SIGNOR; PMID 17827393]
- Phosphorylation at Ser1100 by PRKACA [SIGNOR; PMID 17360977]
- Phosphorylation at Ser1101 by RPS6KB1 [HPRD, NCI-PID, PhosphoSite, REACH, RLIMS-P, SIGNOR, Sparser, dbPTM, phosphoELM; PMID 11287630, 15249583, 15306821, 17709744, 18952604, 25379019, 26474286, 26926384, 27889207, 29496905, 29738527, 30296358, 30606258, 32998286, 33038072, 15364919, 17081983, 18220336, 19369195]; PRKCQ [HPRD, KEA, PhosphoSite, REACH, SIGNOR, Sparser, phosphoELM; PMID 15364919, 17081983, 17709744, 21498783, 22046423, 22385956, 23352416, 25334061, 26052434, 26153463]; RPS6KA1 [HPRD, KEA, PhosphoSite, phosphoELM; PMID 15364919, 17081983, 17709744]; PRKCD [HPRD, KEA, PhosphoSite, SIGNOR, phosphoELM; PMID 15364919, 17081983]; PRKCG [HPRD, KEA, PhosphoSite, phosphoELM; PMID 15364919, 17081983]; PRKCZ [SIGNOR; PMID 17360977]; PIM3 [PhosphoSite, REACH; PMID 32576196]; PIM1 [PhosphoSite, REACH, Sparser; PMID 26956053]; PIM2 [PhosphoSite]
- Dephosphorylation at Tyr1179 by PTPN11 [SIGNOR; PMID 10660596, 7515062]
- Phosphorylation at Tyr1179 by PTPN11 [SIGNOR; PMID 10660596, 7515062]; IGF1R [PhosphoSite, SIGNOR; PMID 17827393]; FYN [KEA; PMID 8631859]; INSR [Li2012, PhosphoSite]
- Phosphorylation at Ser1222 by INSR [KEA; PMID 16020478]; PRKACA [SIGNOR; PMID 17360977]
- Phosphorylation at Ser1223 by PRKACA [SIGNOR; PMID 17360977]
- Phosphorylation at Tyr1229 by INSR [Li2012, SIGNOR; PMID 12220227, 7651388]; IGF1R [SIGNOR; PMID 17827393]
- Binding partners, no direction known: IRS1 [HINT, HPRD, NetPath; PMID 10411883, 8995282, 10358772, 11788580, 15316008, 15886225, 7499365, 7862167]; NCK2 [Adhesome, Wang; PMID 9843575]; RBP1 [CA1, Cui2007, Wang; PMID 11313948]; SOS1 [NetPath, Wang; PMID 7862167]; UBTF [BioGRID, HPRD; PMID 12554758, 17332342]; YWHAB [BioGRID, HINT, HPRD; PMID 9422753, 33961781]; YWHAE [DOMINO, HINT, HPRD, IntAct, LMPID, Lit-BM-17, SPIKE; PMID 9111084, 9312143, 36931259]; YWHAG [HINT, HPRD; PMID 15324660, 33961781, 36931259]; YWHAZ [HPRD, LMPID; PMID 9312143]

Intercellular roles and location: intracellular, intracellular intercellular related
SIGNOR pathways: AMPK Signaling; Adipogenesis; Insulin Signaling; Leptin Signaling; Luminal Breast Cancer; MTOR Signaling
NetPath pathways: Advanced glycation end-products (AGE/RAGE); Alpha6 Beta4 Integrin; Brain-derived neurotrophic factor (BDNF); Gastrin; Ghrelin; Interleukin-1 (IL-1); Interleukin-2 (IL-2); Interleukin-4 (IL-4); Interleukin-7 (IL-7); Interleukin-9 (IL-9); Leptin; Oncostatin-M (OSM); Prolactin; Tumor necrosis factor (TNF) alpha
SignaLink pathways: JAK/STAT; Nuclear hormone receptor; Receptor tyrosine kinase